hcn1 (ZFIN:ZDB-GENE-110520-1)
Organism: Danio rerio
Type: Gene Ontology causal activity model

Annotated activities:
- hcn1 acts causally upstream of or within neuron-neuron synaptic transmission [PMID 21289170]
- hcn1 acts causally upstream of or within posterior lateral line neuromast hair cell development [PMID 21289170]